An enzyme

## Reaction
S-adenosyl-L-methionine + cobalt-factor III + reduced acceptor = S-adenosyl-L-homocysteine + cobalt-precorrin-4 + acceptor

## Reactions in KEGG
S-Adenosyl-L-methionine + Cobalt-factor III + Reduced acceptor <=> S-Adenosyl-L-homocysteine + Cobalt-precorrin 4 + Acceptor (R11580)

## Substrates
S-adenosyl-L-methionine; cobalt-factor III; reduced acceptor

## Products
S-adenosyl-L-homocysteine; cobalt-precorrin-4; acceptor

## Pathways
Porphyrin metabolism (map00860)
Metabolic pathways (map01100)

Name of this enzyme: cobalt-factor III methyltransferase
EC 2.1.1.272
Class: Transferases > Transferring one-carbon groups > Methyltransferases
Systematic name: S-adenosyl-L-methionine:cobalt-factor III C17-methyltransferase (ring contracting)
Also called: CbiH60 (gene name); S-adenosyl-L-methionine:cobalt-factor III 17-methyltransferase (ring contracting)

## Comment
Isolated from the bacterium Bacillus megaterium. The enzyme, which participates in the anaerobic (early cobalt insertion) pathway of adenosylcobalamin biosynthesis, catalyses a crucial reaction where the tetrapyrrole ring contracts as a result of methylation of C-17. Contains a [4Fe-4S] cluster. It can also convert cobalt-precorrin-3 to cobalt-precorrin-4. The reductant may be thioredoxin. See EC 2.1.1.131, precorrin-3B C17-methyltransferase, for the corresponding enzyme that participates in the aerobic cobalamin biosynthesis pathway.

## Orthologs
cobalt-precorrin 5A hydrolase / cobalt-factor III methyltransferase / precorrin-3B C17-methyltransferase (cbiGH-cobJ, K13541)
cobalt-factor III methyltransferase (cbiH60, K21479)
precorrin-3B C17-methyltransferase / cobalt-factor III methyltransferase (cobJ, cbiH, K05934)

## History
EC 2.1.1.272 created 2013

## References
Moore SJ et al. Characterization of the enzyme CbiH60 involved in anaerobic ring contraction of the cobalamin (vitamin B12) biosynthetic pathway. J Biol Chem 288:297-305 (2013) PMID:23155054
